Class: protein

Ligands:
1. UNC1215 (agonist, selective; pKd 6.9; human; PMID 23292653)

Target: L3MBTL histone methyl-lysine binding protein 3
Family: Methyllysine reader proteins
Genes: human L3MBTL3; mouse L3mbtl3; rat L3mbtl3